MIBiG BGC0003170: polymyxin P1, polymyxin P2

Organism: Paenibacillus polymyxa M1 (NCBI taxon 1052684)
Biosynthetic class: NRPS, Type I (release by macrolactamization)
Locus: FR727736. Evidence linking the locus to the compound: Correlation of genomic and metabolomic data [doi:10.1186/1471-2180-13-137]
Annotation: completeness complete, quality high, entry pending.

Compounds
- polymyxin P1: C54H94N16O14, 1190.7135 Da; class Lipopeptide, Macrocyclic; SMILES O=C(N[C@@H](CCNC1=O)C(N[C@@H](CCN)C(N[C@H](CC2=CC=CC=C2)C(N[C@@H]([C@H](O)C)C(N[C@@H](CCN)C(N[C@H](C(N[C@H]1[C@H](O)C)=O)CCN)=O)=O)=O)=O)=O)[C@@H](CCN)NC([C@@H](NC([C@@H](NC(CCCCC(C)CC)=O)CCN)=O)[C@H](O)C)=O; structure evidence: Mass spectrometry [doi:10.1186/1471-2180-13-137]
- polymyxin P2: C53H92N16O14, 1176.6979 Da; class Lipopeptide, Macrocyclic; SMILES O=C(N[C@@H](CCNC1=O)C(N[C@@H](CCN)C(N[C@H](CC2=CC=CC=C2)C(N[C@@H]([C@H](O)C)C(N[C@@H](CCN)C(N[C@H](C(N[C@H]1[C@H](O)C)=O)CCN)=O)=O)=O)=O)=O)[C@@H](CCN)NC([C@@H](NC([C@@H](NC(CCCCC(C)C)=O)CCN)=O)[C@H](O)C)=O; structure evidence: Mass spectrometry [doi:10.1186/1471-2180-13-137]

Genes, in cluster order
- pmxA (CBY05531.1): polymyxin synthetase A. predicted role: biosynthetic; domain order AMP-binding - PCP - Epimerization - TIGR01720 - Condensation_DCL - AMP-binding - PCP - Condensation_LCL - AMP-binding - PCP - Condensation_LCL - AMP-binding - PCP - Condensation_LCL
- pmxB (CBY05532.1): polymyxin synthetase B. predicted role: biosynthetic; domain order AMP-binding - PCP - Thioesterase
- pmxC (CBY05533.1): ATP-binding/permease. predicted role: transport
- pmxD (CBY05534.1): ATP-binding/permease. predicted role: transport
- pmxE (CBY05535.1): polymyxin synthetase E. predicted role: biosynthetic; domain order Condensation_Starter - AMP-binding - PCP - Condensation_LCL - AMP-binding - PCP - Condensation_LCL - AMP-binding - PCP - Epimerization - TIGR01720 - Condensation_DCL - AMP-binding - PCP - Condensation_LCL - AMP-binding - PCP - Condensation_LCL

References: doi:10.1186/1471-2180-13-137